AP3M2 (adaptor-related protein complex 3, mu 2 subunit)
Signalling relations curated in SPIKE. Organism: Homo sapiens.

- Upstream: MIR122 inhibits (-) AP3M2. Luciferase activity assay [Tsai 2009, PMID 19296470]
- Interacts with: CPAP (IP) [PMID 16713569]